Lamp3 mouse PMID:34161347
Organism: Mus musculus
Type: Gene Ontology causal activity model

Steps, upstream to downstream:
1. activity of Lamp3 [PMID 34161347]
   is causally upstream of or within step 2 (surfactant homeostasis) [PMID 34161347]
2. surfactant homeostasis
   occurs in: lung [PMID 34161347]
3. activity of Lamp3 [PMID 34161347]
   is causally upstream of or within step 4 (lipid metabolic process) [PMID 34161347]
4. lipid metabolic process
   occurs in: lung [PMID 34161347]

Gene products: Lamp3